Organism: Burkholderia cepacia AMMD
Source: RegPrecise 3
Regulator type: Transcription factor
Size: 3 genes in 2 operons
Method: comparative genomics reconstruction; positions are relative to the first gene's start codon

Regulated operons:
- PF01966. Site: CGATGGTGCA-(14)-TCTTGGGACT at -143 (score 6.4). Genes: PF01966 (Bamb_6387): Metal-dependent phosphohydrolase, HD subdomain.
- COG1917-COG2128. Site: TCTTGGTACA-(14)-TCCTGGTGCT at -89 (score 10.3). Genes: COG1917 (Bamb_6385): Uncharacterized conserved protein, contains double-stranded beta-helix domain; COG2128 (Bamb_6384): Uncharacterized conserved protein.

Regulon: Bamb_6386 regulon
Regulator family: GntR/MocR
Regulator locus tag: Bamb_6386
Regulog: Bamb_6386 - Burkholderia
